Activation of Tumor Protein 53 leads to Apoptosis
Key event relationship 3105, AOP-Wiki
Upstream event: Activation of Tumor Protein 53
Downstream event: Apoptosis

Part of:
- Ionizing radiation-induced DNA damage leads to microcephaly via apoptosis and premature cell differentiation (AOP 441)